Compound: 2'-Deamino-2'-hydroxyneamine
KEGG compound C20350

[Properties]
Formula: C12H25N3O7
Exact mass: 323.1693
Mol weight: 323.34

[Reactions]
2'-Deamino-2'-hydroxyneamine + 2-Oxoglutarate <=> 2'-Deamino-2'-hydroxy-6'-dehydroparomamine + L-Glutamate (R10094, EC 2.6.1.94)
UDP-kanosamine + 2'-Deamino-2'-hydroxyneamine <=> UDP + Kanamycin A (R10424, EC 2.4.1.301)
UDP-glucose + 2'-Deamino-2'-hydroxyneamine <=> UDP + Kanamycin D (R11271, EC 2.4.1.301)

[Pathways]
Neomycin, kanamycin and gentamicin biosynthesis (map00524)
Biosynthesis of secondary metabolites (map01110)

[Cross-references]
PubChem: 163312088
